Organism: Pseudoalteromonas atlantica (strain T6c / ATCC BAA-1087)

Sub-pathway: D-ribose 5-phosphate from D-ribulose 5-phosphate (non-oxidative stage)
Step 1 of 1: Ribose-5-phosphate isomerase A, gene rpiA (Patl_3508), UniProt Q15Q28, EC 5.3.1.6
  aldehydo-D-ribose 5-phosphate = D-ribulose 5-phosphate [RHEA:14657]
  Function: Catalyzes the reversible conversion of ribose-5-phosphate to ribulose 5-phosphate.
  Evidence for the pathway: by sequence model

Sub-pathway: D-glyceraldehyde 3-phosphate and beta-D-fructose 6-phosphate from D-ribose 5-phosphate and D-xylulose 5-phosphate (non-oxidative stage)
Step 2 of 3: Transaldolase, gene tal (Patl_3622), UniProt Q15PR4, EC 2.2.1.2
  D-sedoheptulose 7-phosphate + D-glyceraldehyde 3-phosphate = D-erythrose 4-phosphate + beta-D-fructose 6-phosphate [RHEA:17053]
  Location: Cytoplasm
  Evidence for the pathway: by sequence model

Pathway: pentose phosphate pathway (carbohydrate degradation) in Pseudoalteromonas atlantica (strain T6c / ATCC BAA-1087).
